Cxcl13
Organism: Mus musculus
Protein name: C-X-C motif chemokine 13

Receptors in cell-cell communication lists:
1. Cxcr3 (C-X-C chemokine receptor type 3): listed by Baccin 2020, Cain 2020, CellChatDB v2, CellTalkDB, ConnectomeDB2025, Ding 2016, LIANA mouse consensus, NicheNet v1, OmniPath ligrecextra, Skelly 2018, Yuzwa 2016; CXCL signalling; secreted signaling; KEGG: mmu04060; inferred from the human pair; predicted; stimulation; Chemokine; secreted ligand; curators' verdict: not expressed; PMID 11554781, 22633458, 16189514
2. Cxcr5 (C-X-C chemokine receptor type 5): listed by Baccin 2020, Cain 2020, CellChatDB v2, CellTalkDB, ConnectomeDB2025, Ding 2016, LIANA mouse consensus, NicheNet v1, OmniPath ligrecextra, Skelly 2018, Yuzwa 2016; CXCL signalling; secreted signaling; KEGG: mmu04060; stimulation; Chemokine; secreted ligand; curators' verdict: not expressed; PMID 26752644, 11994465, 10699158, 9463416, 9486651, 28389721, 22913878, 22633458
3. Ackr4 (Atypical chemokine receptor 4): listed by Baccin 2020, Cain 2020, CellTalkDB, LIANA mouse consensus, NicheNet v1, OmniPath ligrecextra, Skelly 2018, Yuzwa 2016; predicted; Chemokine; secreted ligand; curators' verdict: not expressed; PMID 24218476, 10706668, 22633458, 706668
4. Ccr10 (C-C chemokine receptor type 10): listed by Baccin 2020, LIANA mouse consensus, NicheNet v1, OmniPath ligrecextra, Skelly 2018; predicted; stimulation; Chemokine; secreted ligand; curators' verdict: not expressed; PMID 10706668
5. Oprd1 (Delta-type opioid receptor): listed by Cain 2020, LIANA mouse consensus, NicheNet v1, OmniPath ligrecextra, Skelly 2018; predicted; PMID 32196115
6. Ackr2 (Atypical chemokine receptor 2): listed by Cain 2020, Ding 2016, Yuzwa 2016
7. Adra2a (Alpha-2A adrenergic receptor): listed by LIANA mouse consensus, NicheNet v1, OmniPath ligrecextra; predicted; PMID 32196115
8. Htr2a (5-hydroxytryptamine receptor 2A): listed by Cain 2020, OmniPath ligrecextra, Skelly 2018
9. Mtnr1a (Melatonin receptor type 1A): listed by LIANA mouse consensus, NicheNet v1, OmniPath ligrecextra; predicted; PMID 32196115
10. Ackr1 (Atypical chemokine receptor 1): listed by CellChatDB v2, ConnectomeDB2025; CXCL signalling; secreted signaling; KEGG: mmu04060; inferred from the human pair; PMID 15358176
11. Grm7 (Metabotropic glutamate receptor 7): listed by LIANA mouse consensus, NicheNet v1; predicted
12. Ackr3 (Atypical chemokine receptor 3): listed by NicheNet v1; predicted
13. Adora1 (Adenosine receptor A1): listed by NicheNet v1; predicted
14. Adora3 (Adenosine receptor A3): listed by NicheNet v1; predicted
15. Adra2b (Alpha-2B adrenergic receptor): listed by NicheNet v1; predicted
16. Adra2c (Alpha-2C adrenergic receptor): listed by NicheNet v1; predicted
17. Agtr2 (Type-2 angiotensin II receptor): listed by NicheNet v1; predicted
18. Aplnr (Apelin receptor): listed by NicheNet v1; predicted
19. Bdkrb1 (B1 bradykinin receptor): listed by NicheNet v1; predicted
20. Bdkrb2 (B2 bradykinin receptor): listed by NicheNet v1; predicted
21. C3ar1 (C3a anaphylatoxin chemotactic receptor): listed by NicheNet v1; predicted
22. C5ar1 (C5a anaphylatoxin chemotactic receptor 1): listed by NicheNet v1; predicted
23. Casr (Extracellular calcium-sensing receptor): listed by NicheNet v1; predicted
24. Ccr1 (C-C chemokine receptor type 1): listed by NicheNet v1; predicted
25. Ccr2 (C-C chemokine receptor type 2): listed by NicheNet v1; predicted
26. Ccr3 (Probable C-C chemokine receptor type 3): listed by NicheNet v1; predicted
27. Ccr4 (C-C chemokine receptor type 4): listed by NicheNet v1; predicted
28. Ccr5 (C-C chemokine receptor type 5): listed by NicheNet v1; predicted
29. Ccr6 (C-C chemokine receptor type 6): listed by NicheNet v1; predicted
30. Ccr7 (C-C chemokine receptor type 7): listed by NicheNet v1; predicted
31. Ccr8 (C-C chemokine receptor type 8): listed by NicheNet v1; predicted
32. Ccr9 (C-C chemokine receptor type 9): listed by NicheNet v1; predicted
33. Chrm2 (Muscarinic acetylcholine receptor M2): listed by NicheNet v1; predicted
34. Chrm4 (Muscarinic acetylcholine receptor M4): listed by NicheNet v1; predicted
35. Cnr1 (Cannabinoid receptor 1): listed by NicheNet v1; predicted
36. Cnr2 (Cannabinoid receptor 2): listed by NicheNet v1; predicted
37. Cxcr1 (C-X-C chemokine receptor type 1): listed by NicheNet v1; predicted
38. Cxcr2 (C-X-C chemokine receptor type 2): listed by NicheNet v1; predicted
39. Cxcr4 (C-X-C chemokine receptor type 4): listed by NicheNet v1; predicted
40. Cxcr6 (C-X-C chemokine receptor type 6): listed by NicheNet v1; predicted
41. Drd2 (Dopamine receptor D2): listed by NicheNet v1; predicted
42. Drd3 (Dopamine receptor D3): listed by NicheNet v1; predicted
43. Drd4 (Dopamine receptor D4): listed by NicheNet v1; predicted
44. Fpr1 (N-formyl peptide receptor 1): listed by NicheNet v1; predicted
45. Fpr2 (Formyl peptide receptor 2): listed by NicheNet v1; predicted
46. G5E8D5: listed by OmniPath ligrecextra; PMID 32196115
47. Gabbr1 (Gamma-aminobutyric acid type B receptor subunit 1): listed by NicheNet v1; predicted
48. Gabbr2 (Gamma-aminobutyric acid type B receptor subunit 2): listed by NicheNet v1; predicted
49. Galr1 (Galanin receptor type 1): listed by NicheNet v1; predicted
50. Galr2 (Galanin receptor type 2): listed by NicheNet v1; predicted
51. Galr3 (Galanin receptor type 3): listed by NicheNet v1; predicted
52. Gper1 (G protein-coupled estrogen receptor 1): listed by NicheNet v1; predicted
53. Gpr17 (Uracil nucleotide/cysteinyl leukotriene receptor): listed by NicheNet v1; predicted
54. Gpr18 (N-arachidonyl glycine receptor): listed by NicheNet v1; predicted
55. Gpr182: listed by ConnectomeDB2025; PMID 33875597, 37554323
56. Gpr55 (G protein-coupled receptor 55): listed by NicheNet v1; predicted
57. Grm2 (Metabotropic glutamate receptor 2): listed by NicheNet v1; predicted
58. Grm3 (Metabotropic glutamate receptor 3): listed by NicheNet v1; predicted
59. Grm4 (Metabotropic glutamate receptor 4): listed by NicheNet v1; predicted
60. Grm6 (Metabotropic glutamate receptor 6): listed by NicheNet v1; predicted
61. Grm8 (Metabotropic glutamate receptor 8): listed by NicheNet v1; predicted
62. Hcar1 (Hydroxycarboxylic acid receptor 1): listed by NicheNet v1; predicted
63. Hcar2 (Hydroxycarboxylic acid receptor 2): listed by NicheNet v1; predicted
64. Hrh3 (Histamine H3 receptor): listed by NicheNet v1; predicted
65. Hrh4 (Histamine H4 receptor): listed by NicheNet v1; predicted
66. Htr1a (5-hydroxytryptamine receptor 1A): listed by NicheNet v1; predicted
67. Htr1b (5-hydroxytryptamine receptor 1B): listed by NicheNet v1; predicted
68. Htr1d (5-hydroxytryptamine receptor 1D): listed by NicheNet v1; predicted
69. Htr1f (5-hydroxytryptamine receptor 1F): listed by NicheNet v1; predicted
70. Htr5a (5-hydroxytryptamine receptor 5A): listed by NicheNet v1; predicted
71. Lpar1 (Lysophosphatidic acid receptor 1): listed by NicheNet v1; predicted
72. Lpar2 (Lysophosphatidic acid receptor 2): listed by NicheNet v1; predicted
73. Lpar3 (Lysophosphatidic acid receptor 3): listed by NicheNet v1; predicted
74. Lpar5 (Lysophosphatidic acid receptor 5): listed by NicheNet v1; predicted
75. Mchr1 (Melanin-concentrating hormone receptor 1): listed by NicheNet v1; predicted
76. Mtnr1b (Melatonin receptor type 1B): listed by NicheNet v1; predicted
77. Nmur1 (Neuromedin-U receptor 1): listed by NicheNet v1; predicted
78. Nmur2 (Neuromedin-U receptor 2): listed by NicheNet v1; predicted
79. Npbwr1 (Neuropeptides B/W receptor type 1): listed by NicheNet v1; predicted
80. Npy1r (Neuropeptide Y receptor type 1): listed by NicheNet v1; predicted
81. Npy2r (Neuropeptide Y receptor type 2): listed by NicheNet v1; predicted
82. Npy4r (Neuropeptide Y receptor type 4): listed by NicheNet v1; predicted
83. Npy5r (Neuropeptide Y receptor type 5): listed by NicheNet v1; predicted
84. Oprk1 (Kappa-type opioid receptor): listed by NicheNet v1; predicted
85. Oprl1 (Nociceptin receptor): listed by NicheNet v1; predicted
86. Oprm1 (Mu-type opioid receptor): listed by NicheNet v1; predicted
87. Oxgr1 (2-oxoglutarate receptor 1): listed by NicheNet v1; predicted
88. P2ry12 (P2Y purinoceptor 12): listed by NicheNet v1; predicted
89. P2ry13 (P2Y purinoceptor 13): listed by NicheNet v1; predicted
90. P2ry14 (P2Y purinoceptor 14): listed by NicheNet v1; predicted
91. P2ry4 (P2Y purinoceptor 4): listed by NicheNet v1; predicted
92. Ptgdr2 (Prostaglandin D2 receptor 2): listed by NicheNet v1; predicted
93. Ptger3 (Prostaglandin E2 receptor EP3 subtype): listed by NicheNet v1; predicted
94. Rxfp3 (Relaxin-3 receptor 1): listed by NicheNet v1; predicted
95. Rxfp4 (Relaxin-3 receptor 2): listed by NicheNet v1; predicted
96. S1pr1 (Sphingosine 1-phosphate receptor 1): listed by NicheNet v1; predicted
97. S1pr2 (Sphingosine 1-phosphate receptor 2): listed by NicheNet v1; predicted
98. S1pr3 (Sphingosine 1-phosphate receptor 3): listed by NicheNet v1; predicted
99. S1pr4 (Sphingosine 1-phosphate receptor 4): listed by NicheNet v1; predicted
100. S1pr5 (Sphingosine 1-phosphate receptor 5): listed by NicheNet v1; predicted
101. Sstr1 (Somatostatin receptor type 1): listed by NicheNet v1; predicted
102. Sstr2 (Somatostatin receptor type 2): listed by NicheNet v1; predicted
103. Sstr3 (Somatostatin receptor type 3): listed by NicheNet v1; predicted
104. Sstr4 (Somatostatin receptor type 4): listed by NicheNet v1; predicted
105. Sstr5 (Somatostatin receptor type 5): listed by NicheNet v1; predicted
106. Sucnr1 (Succinate receptor 1): listed by NicheNet v1; predicted
107. Tas2r108: listed by NicheNet v1; predicted
108. Tas2r114 (Taste receptor type 2 member 114): listed by NicheNet v1; predicted
109. Tas2r118: listed by NicheNet v1; predicted
110. Tas2r119 (Taste receptor type 2 member 119): listed by NicheNet v1; predicted
111. Tas2r120 (Taste receptor type 2 member 120): listed by NicheNet v1; predicted
112. Tas2r121: listed by NicheNet v1; predicted
113. Tas2r126: listed by NicheNet v1; predicted
114. Tas2r130: listed by NicheNet v1; predicted
115. Tas2r135 (Taste receptor type 2 member 135): listed by NicheNet v1; predicted
116. Tas2r136 (Taste receptor type 2 member 136): listed by NicheNet v1; predicted
117. Tas2r137: listed by NicheNet v1; predicted
118. Tas2r138: listed by NicheNet v1; predicted
119. Tas2r139: listed by NicheNet v1; predicted
120. Tas2r140 (Taste receptor type 2 member 140): listed by NicheNet v1; predicted
121. Tas2r144: listed by NicheNet v1; predicted